MNXR166782: homomethionine N-monooxygenase

Reaction: 2 reduced [NADPH--hemoprotein reductase] + L-dihomomethionine + 2 O2 = 2 oxidized [NADPH--hemoprotein reductase] + CO2 + (E)-5-(methylsulfanyl)pentanal oxime + 3 H2O
Not balanced or not checked.
Compounds:
- reduced [NADPH--hemoprotein reductase] (MNXM1090405; rheaG:11964)
- L-dihomomethionine (MNXM730703; chebi:134632), C7H15NO2S, charge 0, SMILES CSCCCC[C@H]([NH3+])C(=O)[O-]
- O2 (MNXM735438; chebi:15379), O2, charge 0, SMILES O=O
- oxidized [NADPH--hemoprotein reductase] (MNXM1090406; rheaG:11965)
- CO2 (MNXM13; chebi:16526), CO2, charge 0, SMILES O=C=O
- (E)-5-(methylsulfanyl)pentanal oxime (MNXM3510; chebi:134682), C6H13NOS, charge 0, SMILES CSCCCC/C=N/O
- H2O (WATER; mnx:WATER), H2O, charge 0, SMILES [H]O[H]
EC numbers: 1.14.14.42 (homomethionine N-monooxygenase)

The same reaction in each source database:
- Rhea 32719: L-dihomomethionine + 2 reduced [NADPH--hemoprotein reductase] + 2 O2 = (E)-5-(methylsulfanyl)pentanal oxime + 2 oxidized [NADPH--hemoprotein reductase] + CO2 + 3 H2O + 2 H(+)
